Organism: Homo sapiens
Source: CORUM
Purification: affinity chromatography technology
Reference: PMID 15590642

Subunits (3):
- ITGA9 (integrin subunit alpha 9): Integrin alpha-9
- ITGB1 (integrin subunit beta 1): Integrin beta-1
- VEGFD (vascular endothelial growth factor D): Vascular endothelial growth factor D

Complex: ITGA9-ITGB1-FIGF complex
Alpha9-beta1 directly binds to VEGF-C and -D and contributes to lymphangiogenesis.
Synonyms: integrin complex
Functions: cell adhesion; cell migration; cell differentiation
